Arabidopsis thaliana: enzymatic reactions outside pathways, EC 5.1

Source: AraCyc

Reactions:
- α-D-galactose 6-phosphate <=> β-D-galactose 6-phosphate (EC 5.1.3; RXN-14816; spontaneous)
   enzyme: enzyme, encoded by AT4G25900, AT3G01590, AT4G23730, AT5G66530, AT5G14500, AT3G61610, AT5G57330
- α-D-glucopyranose <=> β-D-glucopyranose (EC 5.1.3.3; ALDOSE-1-EPIMERASE-RXN; spontaneous)
   enzyme: aldose 1-epimerase, encoded by AT3G01260, AT5G15140, AT3G47800, AT3G17940
- (R)-methylmalonyl-CoA <=> (S)-methylmalonyl-CoA (EC 5.1.99.1; METHYLMALONYL-COA-EPIM-RXN)
   enzyme: methylmalonyl-CoA epimerase, encoded by AT5G57040
- D-erythro-7,8-dihydroneopterin <=> 7,8-dihydromonapterin (EC 5.1.99.8; RXN-10856)
   enzyme: 7,8-dihydroneopterin epimerase, encoded by AT5G62980, AT3G21730
- L-alanyl-D-glutamate <=> L-alanyl-L-glutamate (EC 5.1.1.20; RXN0-5228)
   enzyme: L-Ala-D/L-Glu epimerase, encoded by AT3G18270
- α-D-mannopyranose 6-phosphate <=> β-D-mannopyranose 6-phosphate (EC 5.1.3; RXN-14815; spontaneous)
   enzyme: enzyme, encoded by AT4G25900, AT3G01590, AT4G23730, AT5G66530, AT5G14500, AT3G61610, AT5G57330
